EC 3.1.4.57: phosphoribosyl 1,2-cyclic phosphate 1,2-diphosphodiesterase (BRENDA)
Reaction: 5-phospho-alpha-D-ribose 1,2-cyclic phosphate + H2O = D-ribofuranose 2,5-bisphosphate
Class: Hydrolases > Acting on ester bonds > Phosphoric-diester hydrolases
Synonyms: cyclic phosphate dihydrolase, phnPP
MetaCyc pathways: methylphosphonate degradation II

Ghodge, S.V.; Cummings, J.A.; Williams, H.J.; Raushel, F.M. Discovery of a cyclic phosphodiesterase that catalyzes the sequential hydrolysis of both ester bonds to phosphorus (2013), J. Am. Chem. Soc., 135, 16360-16363 .
Organisms: Eggerthella lenta, Eggerthella lenta DSM 2243
Protein: phnPP (C8WJZ5) [Eggerthella lenta, Eggerthella lenta DSM 2243]
Substrates and products: 5-phospho-alpha-D-ribose 1,2-cyclic phosphate + H2O -> D-ribofuranose 2,5-bisphosphate [Eggerthella lenta, Eggerthella lenta DSM 2243]; D-ribofuranose 2,5-bisphosphate + H2O -> D-ribofuranose 5-phosphate + phosphate [Eggerthella lenta, Eggerthella lenta DSM 2243]; enzyme hydrolyzes the phosphate ester at carbon-1 of the ribose moiety of 5-phosphoribose-1,2-cyclic phosphate to form ribose-2,5-bisphosphate, and then this intermediate is hydrolyzed to ribose-5-phosphate and inorganic phosphate. Ribose-1,5-bisphosphate is neither an intermediate nor substrate for this enzyme [Eggerthella lenta, Eggerthella lenta DSM 2243]
KM: 0.014 mM for 5-phospho-alpha-D-ribose 1,2-cyclic phosphate (pH 8.0, 25°C) [Eggerthella lenta]; 0.023 mM for D-ribofuranose 2,5-bisphosphate (pH 8.0, 25°C) [Eggerthella lenta]
kcat: 2 s-1 for 5-phospho-alpha-D-ribose 1,2-cyclic phosphate (pH 8.0, 25°C) [Eggerthella lenta]; 7.4 s-1 for D-ribofuranose 2,5-bisphosphate (pH 8.0, 25°C) [Eggerthella lenta]
kcat/KM: 140 mM-1 s-1 for 5-phospho-alpha-D-ribose 1,2-cyclic phosphate (pH 8.0, 25°C) [Eggerthella lenta]; 330 mM-1 s-1 for D-ribofuranose 2,5-bisphosphate (pH 8.0, 25°C) [Eggerthella lenta]
Names used: cPDH [Eggerthella lenta]; cyclic phosphate dihydrolase [Eggerthella lenta]; phnPP [Eggerthella lenta]